Mercaptopyruvate (cpd00706) in ModelSEED biochemistry

formula C3H3O3S, charge -1, mass 119.0; SMILES O=C([O-])C(=O)CS; InChIKey OJOLFAIGOXZBCI-UHFFFAOYSA-M

Synonyms: 2-oxo-3-sulfanylpropanoate; 3-Mercaptopyruvate; 3-Mercaptopyruvic acid; 3-mercaptopyruvate; 3-mercaptopyruvic acid; beta-mercaptopyruvate; beta-thiopyruvate

KEGG C00957; MetaCyc 3-MERCAPTO-PYRUVATE; ChEBI 57678; BiGG mercppyr

Formed in:
- 2-Oxoglutarate + L-Cysteine <=> L-Glutamate + Mercaptopyruvate (rxn00647, EC 2.6.1.1, 2.6.1.3)
- NAD + 3-Mercaptolactate <=> NADH + H+ + Mercaptopyruvate (rxn02228, EC 1.1.1.27)
- Pyruvate + H2S2O3 => Sulfite + Mercaptopyruvate (rxn02229, EC 2.8.1.2)
- 2-Oxoglutarate + L-Cysteine <=> Mercaptopyruvate + DL-Glutamate (rxn15090, EC 2.6.1.1)
- 2-Oxoglutarate + L-Cysteine <=> D-Glutamate + Mercaptopyruvate (rxn15091, EC 2.6.1.1)
- Mercaptopyruvate [inside] <=> Mercaptopyruvate [outside] (rxn32999)
- H2O + O2 + L-Cysteine => NH3 + H2O2 + Mercaptopyruvate (rxn55013)
- L-Cysteine + 2-Oxobutyrate <=> Mercaptopyruvate + (S)-2-Aminobutanoate (rxn56022)
Consumed in:
- HCN + Mercaptopyruvate <=> Pyruvate + H+ + Thiocyanate (rxn02230, EC 2.8.1.2)
- H+ + Mercaptopyruvate <=> Pyruvate + H2S (rxn26463)
- Mercaptopyruvate + L-Cysteine-Desulfurases <=> Pyruvate + C15812 (rxn44822)
- Mercaptopyruvate + Red-Thioredoxin <=> Pyruvate + H+ + H2S + Ox-Thioredoxin (rxn47974, EC 2.8.1.2)
- Mercaptopyruvate + thioredoxin-dithiol <=> Pyruvate + H+ + H2S + trdox (rxn49427)
- Mercaptopyruvate + L-cysteinyl-[protein] <=> Pyruvate + S-sulfanyl-L-cysteinyl-[protein] (rxn54070)
- L-Kynurenine + Mercaptopyruvate => H2O + L-Cysteine + Kynurenate (rxn56661)
- L-Kynurenine + Mercaptopyruvate <=> L-Cysteine + 4-(2-Aminophenyl)-2,4-dioxobutanoate (rxn56662)